Curated chemical-gene interactions, Comparative Toxicogenomics Database
Organism: Rattus norvegicus

The compound results in increased expression of mRNA:
- Cyp1a1 (PMID 16107549)

The compound analog results in decreased activity of protein:
- Cyp1a2 (PMID 15659567)

Interactions in context:
- the compound analog binds to and results in increased activity of AHR protein (PMID 12850102)

Effects on cell and tissue processes:
- the compound results in decreased regulation of blood pressure, in Blood Vessels (PMID 6150720)

Compound: Benzofurans (MeSH D001572)
